Pathway figure: Alternative Spliceosome Assembly Pathways Revealed by Single Molecule Fluorescence Microscopy
Paper: Alternative Spliceosome Assembly Pathways Revealed by Single Molecule Fluorescence Microscopy. Inna Shcherbakova, et al. Cell Rep. ;5(1):151-165. PMC3927372, F5

Caption: Implications of alternative pathways for U1 and U2 addition.(A) Cotranscriptional pre-spliceosome formation.RNA polymerase II (RNAP) transcribes the5’ SS before the BS, providing U1 an opportunity to bind prior to U2, but this may not dictate which binds first to form the pre-spliceosome (see text).(B)Spliceosome cycle – 2013. Overall pathway foryeast spliceosome assembly, activationand splicing incorporating both U1→U2 and U2→U1 branches and known reversibilities(; ).
